PEP7 (SGD:S000002731)
GO-CAM causal activity model. Organism: Saccharomyces cerevisiae S288C.

Annotated activities:
- PEP7 acts in Golgi to vacuole transport [PMID 10021387]
- PEP7 acts in Golgi to endosome transport [PMID 9168472]
- PEP7 acts in obsolete vesicle docking involved in exocytosis [PMID 9168472]
- PEP7 acts in vacuole inheritance [PMID 1493335]
- PEP7 acts in vesicle fusion [PMID 9168472]
- PEP7 has phosphatidylinositol-3-phosphate binding [PMID 9702203]
- PEP7 has zinc ion binding [PMID 30358795]
Other statements:
- PEP7 (located in cytoplasm) [PMID 9168472]
- PEP7 (located in cytoplasmic side of endosome membrane) [PMID 9168472]
- PEP7 (located in nucleus) [PMID 22842922]